benzylideneacetone
Mus musculus, Comparative Toxicogenomics Database, MeSH C025383

Benzylideneacetone results in increased expression of mRNA:
- Gsta1 (PMID 7568053)
- Hmox1 (PMID 8612205)

Interactions in context:
- Tetradecanoylphorbol Acetate promotes the reaction [benzylideneacetone results in increased expression of GSTA1 mRNA] (PMID 7568053)
- GSTM2 protein affects the metabolism of benzylideneacetone (PMID 1859377)
